LORICRIN (Homo sapiens): relations recorded in Comparative Toxicogenomics Database
This database curates links between chemicals and genes. Its gene-to-gene pairs are inferred by rule, often only because both genes are linked to the same chemical, so the cited papers may not show a direct effect.

LORICRIN has its expression controlled by CASR [PMID 24658506]; CTNNB1 [PMID 24658506]; IL13; IL4; WNT5A [PMID 24658506].
LORICRIN is affected by 2-(2-amino-3-methoxyphenyl)chromen-4-one [PMID 21524694]; CGP 52608 [PMID 28238834]; Ca ++ [PMID 21524694, 24658506]; Copper [PMID 24690739]; SB 203580 [PMID 21524694]; all-trans-retinoic acid [PMID 16985168, 25240866]; antimonite [PMID 32076005]; arsenite(3-) [PMID 32076005]; avobenzone [PMID 31016361]; benzo[a]pyrene [PMID 27901495]; beta-naphthoflavone [PMID 16985168]; bis(2-chloroethyl) sulfide [PMID 21524694]; cortisol [PMID 32076005]; disulfiram [PMID 24690739]; hydroquinone [PMID 25240866, 31256213]; methylisothiazolinone [PMID 31629900]; silicon dioxide [PMID 23806026]; sodium arsenite [PMID 18572023, 19524636, 28589171]; sodium dodecyl sulfate [PMID 25240866, 33839235]; triclosan [PMID 30510588].
LORICRIN is in a complex with RORA.